iNJ661: Histidine Metabolism
Organism: Mycobacterium tuberculosis H37Rv
10 reactions and 10 genes.

1. Phosphoribosylanthranilate isomerase (irreversible), EC 5.3.1.24
   N-(5-Phospho-D-ribosyl)anthranilate → 1-(2-Carboxyphenylamino)-1-deoxy-D-ribulose 5-phosphate  (cytosol)
   Genes: hisA [Rv1603]
   Rhea 21543, 21542; KEGG R03509; MetaNetX MNXR103156

2. ATP phosphoribosyltransferase, EC 2.4.2.17
   ATP + 5-Phospho-alpha-D-ribose 1-diphosphate → Diphosphate + 1-(5-Phosphoribosyl)-ATP  (cytosol)
   Genes: hisG [Rv2121c]
   Rhea 18476, 18475; KEGG R01071; MetaNetX MNXR96132

3. Phosphoribosyl-ATP pyrophosphatase, EC 3.6.1.31
   H2O + 1-(5-Phosphoribosyl)-ATP → H+ + Diphosphate + 1-(5-Phosphoribosyl)-AMP  (cytosol)
   Genes: hisE [Rv2122c]
   Rhea 22829, 22828; KEGG R04035; MetaNetX MNXR103155

4. Phosphoribosyl-AMP cyclohydrolase, EC 3.5.4.19
   H2O + 1-(5-Phosphoribosyl)-AMP → 1-(5-Phosphoribosyl)-5-[(5-phosphoribosylamino)methylideneamino]imidazole-4-carboxamide  (cytosol)
   Genes: hisI [Rv1606]
   Rhea 20049, 20050; KEGG R04037; MetaNetX MNXR103154

5. 1-(5-phosphoribosyl)-5-[(5-phosphoribosylamino)methylideneamino)imidazole-4-carboxamide isomerase, EC 5.3.1.16
   1-(5-Phosphoribosyl)-5-[(5-phosphoribosylamino)methylideneamino]imidazole-4-carboxamide → 5-[(5-phospho-1-deoxyribulos-1-ylamino)methylideneamino]-1-(5-phosphoribosyl)imidazole-4-carboxamide  (cytosol)
   Genes: hisA [Rv1603]
   Rhea 15471, 15472; KEGG R04640; MetaNetX MNXR103169

6. Imidazole-glycerol-3-phosphate synthase, EC 4.1.3.-, 2.4.2.-
   L-Glutamine + 5-[(5-phospho-1-deoxyribulos-1-ylamino)methylideneamino]-1-(5-phosphoribosyl)imidazole-4-carboxamide → 5-Amino-1-(5-Phospho-D-ribosyl)imidazole-4-carboxamide + D-erythro-1-(Imidazol-4-yl)glycerol 3-phosphate + L-Glutamate + H+  (cytosol)
   Genes: hisF [Rv1605]
   Rhea 24796, 24794; KEGG R04558; MetaNetX MNXR100811

7. Imidazoleglycerol-phosphate dehydratase, EC 4.2.1.19
   D-erythro-1-(Imidazol-4-yl)glycerol 3-phosphate → H2O + 3-(Imidazol-4-yl)-2-oxopropyl phosphate  (cytosol)
   Genes: hisB [Rv1601]
   Rhea 11041, 11043; KEGG R03457; MetaNetX MNXR100813

8. Histidinol-phosphate transaminase, EC 2.6.1.9
   L-Glutamate + 3-(Imidazol-4-yl)-2-oxopropyl phosphate → 2-Oxoglutarate + L-Histidinol phosphate  (cytosol)
   Genes: hisC1 [Rv1600] or hisC2 [Rv3772] or cobC [Rv2231c]
   Rhea 23747, 23745; KEGG R03243; MetaNetX MNXR95852

9. Histidinol-phosphatase, EC 3.1.3.15
   H2O + L-Histidinol phosphate → L-Histidinol + Phosphate  (cytosol)
   Rhea 14466, 14467; KEGG R03013; MetaNetX MNXR100642

10. Histidinol dehydrogenase, EC 1.1.1.23
   H2O + L-Histidinol + 2 Nicotinamide adenine dinucleotide → 3 H+ + L-Histidine + 2 Nicotinamide adenine dinucleotide - reduced  (cytosol)
   Genes: hisD [Rv1599]
   Rhea 20641, 20642; KEGG R01158; MetaNetX MNXR100587